triadin
KEGG ortholog K23449
Symbol: TRDN

Pathways
Calcium signaling pathway (map04020)
Cardiac muscle contraction (map04260)

Diseases
Catecholaminergic polymorphic ventricular tachycardia (H01019)

Genes in model organisms
Homo sapiens (human): TRDN
Mus musculus (house mouse): Trdn
Rattus norvegicus (rat): Trdn
Danio rerio (zebrafish): trdn

References
Taske NL et al. Molecular cloning of the cDNA encoding human skeletal muscle triadin and its localisation to chromosome 6q22-6q23. Eur J Biochem 233:258-65 (1995) PMID:7588753
